rosavin
Homo sapiens, Comparative Toxicogenomics Database, MeSH C529148

Rosavin results in decreased expression of mRNA:
- AR, CYGB, DSG3, EGF, ESR2, FBN1, FBN2, HAS1, IGF1, KL, MC1R, NOS2, PGR, POMC, PPARG, PTGER1, RAD23A, RXRA, SOD3, SRD5A2, TERT, TYRP1 (PMID 20706672)

Rosavin results in increased expression of mRNA:
- ACLY, AQP1, AQP3, MT-CO1, FGF1, HSPB1, NOS3, PLOD3, TPT1, TXN (PMID 20706672)

Effects on cell and tissue processes:
- rosavin results in decreased cell growth, in Jurkat Cells (PMID 28189478)
